(31R)-8-ethyl-71-12-methylbacteriochlorophyllide c (cpd34668) in ModelSEED biochemistry

formula C34H35MgN4O5, charge -1, mass 602.971; SMILES CCC1=C(CO)C2=Cc3c([C@@H](C)O)c(C)c4[n]3[Mg]35<-[N]2=C1C=c1c(C)c2c([n]13)=C(CC2=O)C1=[N]->5C(=C4C)[C@@H](C)[C@@H]1CCC(=O)[O-]

MetaCyc CPD-18875

Formed in:
- H2O + S-Adenosyl-L-methionine + (31R)-8-ethyl-12-methylbacteriochlorophyllide c <=> L-Methionine + H+ + 5'-Deoxyadenosine + (31R)-8-ethyl-71-12-methylbacteriochlorophyllide c (rxn40675)
Consumed in:
- H2O + S-Adenosyl-L-methionine + (31R)-8-ethyl-71-12-methylbacteriochlorophyllide c <=> L-Methionine + H+ + 5'-Deoxyadenosine + (31R)-8-ethyl-71,71-dihydroxy-12-methylbacteriochlorophyllide c (rxn48325)